MNXR136793: reaction in the MetaNetX namespace

Reaction: cis-trans-Iridodial = (2E)-geraniol
Not balanced or not checked.

The same reaction in each source database:
- ModelSEED rxn12142: Geraniol = Iridodial
